Organism: Yersinia pseudotuberculosis serotype O:1b (strain IP 31758)

Sub-pathway: CoA from (R)-pantothenate
Step 1 of 5: Pantothenate kinase, gene coaA (YpsIP31758_3870), UniProt A7FNJ3, EC 2.7.1.33
  (R)-pantothenate + ATP = (R)-4'-phosphopantothenate + ADP + H(+) [RHEA:16373]
  Location: Cytoplasm
  Evidence for the pathway: by sequence model
Step 4 of 5: Phosphopantetheine adenylyltransferase, gene coaD (YpsIP31758_0065), UniProt A7FCT8, EC 2.7.7.3
  (R)-4'-phosphopantetheine + ATP + H(+) = 3'-dephospho-CoA + diphosphate [RHEA:19801]
  Cofactors: Mg(2+)
  Location: Cytoplasm
  Function: Reversibly transfers an adenylyl group from ATP to 4'-phosphopantetheine, yielding dephospho-CoA (dPCoA) and pyrophosphate.
  Evidence for the pathway: by sequence model

Pathway: coenzyme A biosynthesis (cofactor biosynthesis) in Yersinia pseudotuberculosis serotype O:1b (strain IP 31758).
